Reaction: inosine [side 1] + adenosine [side 2] = inosine [side 2] + adenosine [side 1]
Mass and charge balanced. Transport between compartments.

The same reaction in each source database:
- BiGG: Inosine [cytosol] + Adenosine [extracellular] = Adenosine [cytosol] + Inosine [extracellular]
- VMH: Adenosine [cytosol] + Inosine [extracellular] => Inosine [cytosol] + Adenosine [extracellular]

Names: Facilitated diffusion

Source identifiers: BiGG r0809, VMH r0809
MetaNetX MNXR105392
